MNXR174191: JWS

Reaction: ATP (MNXM3) + Protein-Tyrosines (MNXM680876) = ADP (MNXM40333) + O(4)-phospho-L-tyrosine residue (MNXM728694)
Mass and charge balanced.
Compounds:
- ATP (MNXM3; chebi:30616), C10H12N5O13P3, charge -4, SMILES NC1=NC=NC2=C1N=CN2[C@@H]1O[C@H](COP(=O)([O-])OP(=O)([O-])OP(=O)([O-])[O-])[C@@H](O)[C@H]1O
- Protein-Tyrosines (MNXM680876; seedM:cpd27957), C9H10NO2*2, charge 1, SMILES [*][NH2+][C@@H](CC1=CC=C(O)C=C1)C([*])=O
- ADP (MNXM40333; chebi:456216), C10H12N5O10P2, charge -3, SMILES NC1=NC=NC2=C1N=CN2[C@@H]1O[C@H](COP(=O)([O-])OP(=O)([O-])[O-])[C@@H](O)[C@H]1O
- O(4)-phospho-L-tyrosine residue (MNXM728694; chebi:61972), C9H10NO5P*2, charge 0, SMILES [*]N[C@@H](CC1=CC=C(OP(=O)(O)O)C=C1)C([*])=O
EC numbers: 2.7.10.1 (receptor protein-tyrosine kinase); 2.7.10.2 (non-specific protein-tyrosine kinase)

The same reaction in each source database:
- ModelSEED rxn17679 (JWS; 2.7.10.1-RXN.c; AATK; AATYK; AATYK2; AATYK3; ACH; ALK; ARK; ATP:[protein]-L-tyrosine O-phosphotransferase (receptor-type); ATP:protein-tyrosine O-phosphotransferase (ambiguous); AXL; BRT; Bek; Bfgfr; Bsk; C-FMS; CAK; CCK4; CD115; CD135; CDw135; CFD1; CKIT; CSF1R; Cek1; Cek10; Cek11; Cek2; Cek3; Cek5; Cek6; Cek7; DAlk; DDR1; DDR2; DKFZp434C1418; DRT; DTK; Dek; Drosophila Eph kinase; ECK; EDDR1; EGFR; EPH; EPHA1; EPHA2; EPHA6; EPHA7; EPHA8; EPHB1; EPHB2; EPHB3; EPHB4; EPHT; EPHT2; EPHT3; EPHX; ERBB; ERBB1; ERBB2; ERBB3; ERBB4; ERK; Ebk; Eek; Ehk2; Ehk3; Elk; EphB5; Eyk; FGFR1; FGFR2; FGFR3; FGFR4; FLG; FLK1; FLK2; FLT1; FLT2; FLT3; FLT4; FMS; Fv2; HBGFR; HEK11; HEK2; HEK3; HEK5; HEK6; HEP; HER2; HER3; HER4; HGFR; HSCR1; HTK; IGF1R; INSR; INSRR; IR; IRR; JTK12; JTK13; JTK14; K-SAM; KDR; KGFR; KIA0641; KIAA1079; KIAA1459; KIT; KLG; Kil; Kin15; Kin16; LTK; MCF3; MEN2A/B; MER; MERTK; MET; MEhk1; MST1R; MTC1; MUSK; Mdk1; Mdk2; Mdk5; Mep; Mlk1; Mlk2; Mrk; Myk1; N-SAM; NEP; NET; NGL; NOK; NTRK1; NTRK2; NTRK3; NTRK4; NTRKR1; NTRKR2; NTRKR3; NYK; Neu; Nsk2; Nuk; PCL; PDGFR; PDGFRA; PDGFRB; PHB6; PTK; PTK3; PTK7; RET; RON; ROR1; ROR2; ROS1; RSE; RTK; RYK; SEA; SKY; STK; STK1; Sek2; Sek3; Sek4; Sfr; TEK; TIE; TIE1; TIE2; TIF; TKT; TRK; TRKA; TRKB; TRKC; TRKE; TYK1; TYRO10; TYRO3; TYRO7; Tyro11; Tyro5; Tyro6; UFO; VEGFR1; VEGFR2; VEGFR3; Vik; YK1; Yrk; ephrin-B3 receptor tyrosine kinase; insulin receptor protein-tyrosine kinase; lymphoma kinase; neurite outgrowth regulating kinase; nork; novel oncogene with kinase-domain; protein tyrosine kinase (ambiguous); protein-tyrosine kinase (ambiguous); receptor protein tyrosine kinase; receptor protein-tyrosine kinase): ATP + Protein-Tyrosines = ADP + H+ + Protein-tyrosine-phosphates
- ModelSEED rxn17680 (JWS; 2.7.10.1-RXN.p; AATK; AATYK; AATYK2; AATYK3; ACH; ALK; ARK; ATP:[protein]-L-tyrosine O-phosphotransferase (receptor-type); ATP:protein-tyrosine O-phosphotransferase (ambiguous); AXL; BRT; Bek; Bfgfr; Bsk; C-FMS; CAK; CCK4; CD115; CD135; CDw135; CFD1; CKIT; CSF1R; Cek1; Cek10; Cek11; Cek2; Cek3; Cek5; Cek6; Cek7; DAlk; DDR1; DDR2; DKFZp434C1418; DRT; DTK; Dek; Drosophila Eph kinase; ECK; EDDR1; EGFR; EPH; EPHA1; EPHA2; EPHA6; EPHA7; EPHA8; EPHB1; EPHB2; EPHB3; EPHB4; EPHT; EPHT2; EPHT3; EPHX; ERBB; ERBB1; ERBB2; ERBB3; ERBB4; ERK; Ebk; Eek; Ehk2; Ehk3; Elk; EphB5; Eyk; FGFR1; FGFR2; FGFR3; FGFR4; FLG; FLK1; FLK2; FLT1; FLT2; FLT3; FLT4; FMS; Fv2; HBGFR; HEK11; HEK2; HEK3; HEK5; HEK6; HEP; HER2; HER3; HER4; HGFR; HSCR1; HTK; IGF1R; INSR; INSRR; IR; IRR; JTK12; JTK13; JTK14; K-SAM; KDR; KGFR; KIA0641; KIAA1079; KIAA1459; KIT; KLG; Kil; Kin15; Kin16; LTK; MCF3; MEN2A/B; MER; MERTK; MET; MEhk1; MST1R; MTC1; MUSK; Mdk1; Mdk2; Mdk5; Mep; Mlk1; Mlk2; Mrk; Myk1; N-SAM; NEP; NET; NGL; NOK; NTRK1; NTRK2; NTRK3; NTRK4; NTRKR1; NTRKR2; NTRKR3; NYK; Neu; Nsk2; Nuk; PCL; PDGFR; PDGFRA; PDGFRB; PHB6; PTK; PTK3; PTK7; RET; RON; ROR1; ROR2; ROS1; RSE; RTK; RYK; SEA; SKY; STK; STK1; Sek2; Sek3; Sek4; Sfr; TEK; TIE; TIE1; TIE2; TIF; TKT; TRK; TRKA; TRKB; TRKC; TRKE; TYK1; TYRO10; TYRO3; TYRO7; Tyro11; Tyro5; Tyro6; UFO; VEGFR1; VEGFR2; VEGFR3; Vik; YK1; Yrk; ephrin-B3 receptor tyrosine kinase; insulin receptor protein-tyrosine kinase; lymphoma kinase; neurite outgrowth regulating kinase; nork; novel oncogene with kinase-domain; protein tyrosine kinase (ambiguous); protein-tyrosine kinase (ambiguous); receptor protein tyrosine kinase; receptor protein-tyrosine kinase): ATP + Protein-Tyrosines = ADP + H+ + Protein-tyrosine-phosphates
- ModelSEED rxn37939 (2.7.10.1-RXN.e; AATK; AATYK; AATYK2; AATYK3; ACH; ALK; ARK; ATP:[protein]-L-tyrosine O-phosphotransferase (receptor-type); ATP:protein-tyrosine O-phosphotransferase (ambiguous); AXL; BRT; Bek; Bfgfr; Bsk; C-FMS; CAK; CCK4; CD115; CD135; CDw135; CFD1; CKIT; CSF1R; Cek1; Cek10; Cek11; Cek2; Cek3; Cek5; Cek6; Cek7; DAlk; DDR1; DDR2; DKFZp434C1418; DRT; DTK; Dek; Drosophila Eph kinase; ECK; EDDR1; EGFR; EPH; EPHA1; EPHA2; EPHA6; EPHA7; EPHA8; EPHB1; EPHB2; EPHB3; EPHB4; EPHT; EPHT2; EPHT3; EPHX; ERBB; ERBB1; ERBB2; ERBB3; ERBB4; ERK; Ebk; Eek; Ehk2; Ehk3; Elk; EphB5; Eyk; FGFR1; FGFR2; FGFR3; FGFR4; FLG; FLK1; FLK2; FLT1; FLT2; FLT3; FLT4; FMS; Fv2; HBGFR; HEK11; HEK2; HEK3; HEK5; HEK6; HEP; HER2; HER3; HER4; HGFR; HSCR1; HTK; IGF1R; INSR; INSRR; IR; IRR; JTK12; JTK13; JTK14; JWS; K-SAM; KDR; KGFR; KIA0641; KIAA1079; KIAA1459; KIT; KLG; Kil; Kin15; Kin16; LTK; MCF3; MEN2A/B; MER; MERTK; MET; MEhk1; MST1R; MTC1; MUSK; Mdk1; Mdk2; Mdk5; Mep; Mlk1; Mlk2; Mrk; Myk1; N-SAM; NEP; NET; NGL; NOK; NTRK1; NTRK2; NTRK3; NTRK4; NTRKR1; NTRKR2; NTRKR3; NYK; Neu; Nsk2; Nuk; PCL; PDGFR; PDGFRA; PDGFRB; PHB6; PTK; PTK3; PTK7; RET; RON; ROR1; ROR2; ROS1; RSE; RTK; RYK; SEA; SKY; STK; STK1; Sek2; Sek3; Sek4; Sfr; TEK; TIE; TIE1; TIE2; TIF; TKT; TRK; TRKA; TRKB; TRKC; TRKE; TYK1; TYRO10; TYRO3; TYRO7; Tyro11; Tyro5; Tyro6; UFO; VEGFR1; VEGFR2; VEGFR3; Vik; YK1; Yrk; ephrin-B3 receptor tyrosine kinase; insulin receptor protein-tyrosine kinase; lymphoma kinase; neurite outgrowth regulating kinase; nork; novel oncogene with kinase-domain; protein tyrosine kinase (ambiguous); protein-tyrosine kinase (ambiguous); receptor protein tyrosine kinase; receptor protein-tyrosine kinase): ATP + Protein-Tyrosines = ADP + H+ + Protein-tyrosine-phosphates
- ModelSEED rxn37940 (2.7.10.1-RXN.r; AATK; AATYK; AATYK2; AATYK3; ACH; ALK; ARK; ATP:[protein]-L-tyrosine O-phosphotransferase (receptor-type); ATP:protein-tyrosine O-phosphotransferase (ambiguous); AXL; BRT; Bek; Bfgfr; Bsk; C-FMS; CAK; CCK4; CD115; CD135; CDw135; CFD1; CKIT; CSF1R; Cek1; Cek10; Cek11; Cek2; Cek3; Cek5; Cek6; Cek7; DAlk; DDR1; DDR2; DKFZp434C1418; DRT; DTK; Dek; Drosophila Eph kinase; ECK; EDDR1; EGFR; EPH; EPHA1; EPHA2; EPHA6; EPHA7; EPHA8; EPHB1; EPHB2; EPHB3; EPHB4; EPHT; EPHT2; EPHT3; EPHX; ERBB; ERBB1; ERBB2; ERBB3; ERBB4; ERK; Ebk; Eek; Ehk2; Ehk3; Elk; EphB5; Eyk; FGFR1; FGFR2; FGFR3; FGFR4; FLG; FLK1; FLK2; FLT1; FLT2; FLT3; FLT4; FMS; Fv2; HBGFR; HEK11; HEK2; HEK3; HEK5; HEK6; HEP; HER2; HER3; HER4; HGFR; HSCR1; HTK; IGF1R; INSR; INSRR; IR; IRR; JTK12; JTK13; JTK14; JWS; K-SAM; KDR; KGFR; KIA0641; KIAA1079; KIAA1459; KIT; KLG; Kil; Kin15; Kin16; LTK; MCF3; MEN2A/B; MER; MERTK; MET; MEhk1; MST1R; MTC1; MUSK; Mdk1; Mdk2; Mdk5; Mep; Mlk1; Mlk2; Mrk; Myk1; N-SAM; NEP; NET; NGL; NOK; NTRK1; NTRK2; NTRK3; NTRK4; NTRKR1; NTRKR2; NTRKR3; NYK; Neu; Nsk2; Nuk; PCL; PDGFR; PDGFRA; PDGFRB; PHB6; PTK; PTK3; PTK7; RET; RON; ROR1; ROR2; ROS1; RSE; RTK; RYK; SEA; SKY; STK; STK1; Sek2; Sek3; Sek4; Sfr; TEK; TIE; TIE1; TIE2; TIF; TKT; TRK; TRKA; TRKB; TRKC; TRKE; TYK1; TYRO10; TYRO3; TYRO7; Tyro11; Tyro5; Tyro6; UFO; VEGFR1; VEGFR2; VEGFR3; Vik; YK1; Yrk; ephrin-B3 receptor tyrosine kinase; insulin receptor protein-tyrosine kinase; lymphoma kinase; neurite outgrowth regulating kinase; nork; novel oncogene with kinase-domain; protein tyrosine kinase (ambiguous); protein-tyrosine kinase (ambiguous); receptor protein tyrosine kinase; receptor protein-tyrosine kinase): ATP + Protein-Tyrosines = ADP + H+ + Protein-tyrosine-phosphates
